Organism: Homo sapiens
Source: DisGeNet, disease

Members (6):
- CD109, GP1BA, GP1BB, ITGA2, ITGA2B, ITGB3

Category: Neonatal Alloimmune Thrombocytopenia